Rdh19 (MGI:MGI:2678390)
Organism: Mus musculus
Type: Gene Ontology causal activity model

Annotated activities:
- Rdh19 has not all-trans-retinol dehydrogenase (NAD+) activity [PMID 12855677]